Causal activity model. Organism: Saccharomyces cerevisiae S288C.

1. 5'-flap endonuclease activity, enabled by RAD27 [PMID 36672839]
   occurs in: nucleus [PMID 36672839]
   part of: DNA replication, removal of RNA primer [PMID 36672839]

Gene products: RAD27

Model: enabled by RAD27 Scer